Relations of Homo sapiens IVD in PathBank, through Pathway Commons
These relations were computed from reaction records, so a cited paper may support only one of the underlying steps.

IVD catalyses a step that follows the step catalysed by ACADL [PMID 1047780, 8973539, 9214289, 9469587, 9819701, 10407780 and 2 more]; ACSM1.
IVD catalyses a step that precedes the step catalysed by ACADL.